Pathway figure: Metabolic pathway of remifentanil showing its major metabolite, remifentanil acid (GR90291), and a minor metabolite (GR94219)
Paper: The effect of concentration, reconstitution solution and pH on the stability of a remifentanil hydrochloride and propofol admixture for simultaneous co-infusion. Emily Henkel, et al. BMC Anesthesiol. 2020;20:283. PMC7664089, F3

Caption: Metabolic pathway of remifentanil showing its major metabolite, remifentanil acid (GR90291), and a minor metabolite (GR94219). Modified from Westmoreland et al. []
